Novel Therapeutic Approaches with DNA Damage Response Inhibitors for Melanoma Treatment
Novel Therapeutic Approaches with DNA Damage Response Inhibitors for Melanoma Treatment. Luisa Maresca, et al. Cells. 2022 May;11(9):1466. PMC9099918, F2

Schematic representation of the main therapeutic approaches against melanoma. (A) The RAS-RAF-MEK1/2-ERK1/2 pathway is often upregulated in melanoma, with a consequent increase in cell proliferation and survival. Pharmacological inhibition of mutant BRAF or kinase MEK1/2 blocks the MAPK pathway. (B) Activation of T cells requires presentation of the tumor antigen to the T-cell receptor (TCR) through the major histocompatibility complex (MHC) and the interaction of CD28 with B7 ligand, present on the surface of dendritic cells. T cells also express CTLA-4, whose binding to B7 triggers the signal to inactivate T cells. Anti-CTLA-4 antibodies inhibit the interaction between CTLA-4 and B7, leading to T cell activation. (C) Melanoma cells can express high levels of PD-L1, which, through the interaction with the PD-1 receptor on the T cells, causes a reduction in T cell function. Blockade of the PD-L1/PD-1 axis with anti-PD-1 or anti-PD-L1 checkpoint inhibitors restores the ability of T cells to recognize and destroy melanoma cells.

Text mining of the figure suggests these Mus musculus genes: ras, Braf, Cd28
